Pathway figure: Anaerobic conditioning of E. Coli Cell Lysate for Enhanced In vitro Protein Synthesis
Paper: Anaerobic conditioning of E. Coli Cell Lysate for Enhanced In vitro Protein Synthesis. By Denis Tamiev, et al. ACS Synth Biol. ;10(4):716-723. PMC8168642, F1

Caption: (A) Summary of central metabolism during anaerobic fermentation (AF) with no terminal electron acceptors. (B) Summary of central metabolism during anaerobic respiration (AR) with nitrite (NO3−) as a terminal electron acceptor, via the Nar pathway. (C) Close up overview of previously proposed mechanisms at the electron transport chain site during anaerobic respiration on NO3-. (D) A detailed summary of the key metabolites of central metabolism during AF (blue) and AR (red), indicating terminal byproducts Lactate and Ethanol or Acetate, respectively.
